senkyunolide I
Spodoptera litura, Comparative Toxicogenomics Database, MeSH C576743

Effects on cell and tissue processes:
- senkyunolide I results in decreased larval development (PMID 30057645)
